3-Ketolactose + H2O <=> 3-Keto-beta-D-galactose + beta-D-Glucose
KEGG reaction R06144

Equation:
3-Ketolactose + H2O <=> 3-Keto-beta-D-galactose + beta-D-Glucose

Compounds:
- H2O (C00001, H2O)
- beta-D-Glucose (C00221, C6H12O6)
- 3-Keto-beta-D-galactose (C05394, C6H10O6)

Enzymes:
- beta-galactosidase (EC 3.2.1.23)

Comment:
- Same as: R04783
